SEED subsystem: 271-Bsub (part 2 of 2)

Functional roles, each with the reactions it catalyses.

3-oxoacyl-[acyl-carrier-protein] synthase, KASII (EC 2.3.1.41)
  rxn05343: Octanoyl-ACP + Malonyl-acyl-carrierprotein- <=> CO2 + 3-oxodecanoyl-acp + ACP
  rxn05344: Myristoyl-ACP + Malonyl-acyl-carrierprotein- <=> CO2 + 3-oxohexadecanoyl-acp + ACP
  rxn05345: Dodecanoyl-ACP + Malonyl-acyl-carrierprotein- <=> CO2 + 3-oxotetradecanoyl-acp + ACP
  rxn05346: Butyryl-ACP + Malonyl-acyl-carrierprotein- <=> CO2 + 3-Oxohexanoyl-[acp] + ACP
  rxn05347: Malonyl-acyl-carrierprotein- + Acetyl-ACP <=> CO2 + Acetoacetyl-ACP + ACP
  rxn05348: Decanoyl-ACP + Malonyl-acyl-carrierprotein- <=> CO2 + 3-oxododecanoyl-acp + ACP
  rxn05349: Acetyl-CoA + ACP <=> CoA + Acetyl-ACP
  rxn05350: H+ + Hexanoyl-ACP + Malonyl-acyl-carrierprotein- <=> CO2 + 3-oxooctanoyl-acp + ACP
  rxn05359: Malonyl-acyl-carrierprotein- + 2-methylbutyryl-ACP <=> CO2 + ACP + 4-methyl-3-oxo-hexanoyl-ACP
  rxn05363: Malonyl-acyl-carrierprotein- + 4-methyl-hexanoyl-ACP <=> CO2 + ACP + 6-methyl-3-oxo-octanoyl-ACP
  rxn05367: Malonyl-acyl-carrierprotein- + 6-methyl-octanoyl-ACP <=> CO2 + ACP + 8-methyl-3-oxo-decanoyl-ACP
  rxn05371: Malonyl-acyl-carrierprotein- + 8-methyl-decanoyl-ACP <=> CO2 + ACP + 10-methyl-3-oxo-dodecanoyl-ACP
  rxn05375: Malonyl-acyl-carrierprotein- + 10-methyl-dodecanoyl-ACP <=> CO2 + ACP + 12-methyl-3-oxo-tetra-decanoyl-ACP
  rxn05379: Malonyl-acyl-carrierprotein- + 12-methyl-tetra-decanoyl-ACP <=> CO2 + ACP + 14-methyl-3-oxo-hexa-decanoyl-ACP
  rxn05384: Malonyl-acyl-carrierprotein- + isovaleryl-ACP <=> CO2 + ACP + 5-methyl-3-oxo-hexanoyl-ACP
  rxn05388: Malonyl-acyl-carrierprotein- + 5-methyl-hexanoyl-ACP <=> CO2 + ACP + 7-methyl-3-oxo-octanoyl-ACP
  rxn05392: Malonyl-acyl-carrierprotein- + 7-methyl-octanoyl-ACP <=> CO2 + ACP + 9-methyl-3-oxo-decanoyl-ACP
  rxn05396: Malonyl-acyl-carrierprotein- + 9-methyl-decanoyl-ACP <=> CO2 + ACP + 11-methyl-3-oxo-dodecanoyl-ACP
  rxn05400: Malonyl-acyl-carrierprotein- + 11-methyl-dodecanoyl-ACP <=> CO2 + ACP + 13-methyl-3-oxo-tetra-decanoyl-ACP
  rxn05404: Malonyl-acyl-carrierprotein- + 13-methyl-tetra-decanoyl-ACP <=> CO2 + ACP + 15-methyl-3-oxo-hexa-decanoyl-ACP
  rxn05409: Malonyl-acyl-carrierprotein- + isobutyryl-ACP <=> CO2 + ACP + 4-methyl-3-oxo-pentanoyl-ACP
  rxn05413: Malonyl-acyl-carrierprotein- + 4-methyl-pentanoyl-ACP <=> CO2 + ACP + 6-methyl-3-oxo-heptanoyl-ACP
  rxn05417: Malonyl-acyl-carrierprotein- + 6-methyl-heptanoyl-ACP <=> CO2 + ACP + 8-methyl-3-oxo-nonanoyl-ACP
  rxn05421: Malonyl-acyl-carrierprotein- + 8-methyl-nonanoyl-ACP <=> CO2 + ACP + 10-methyl-3-oxo-undecanoyl-ACP
  rxn05425: Malonyl-acyl-carrierprotein- + 10-methyl-undecanoyl-ACP <=> CO2 + ACP + 12-methyl-3-oxo-tridecanoyl-ACP
  rxn05429: Malonyl-acyl-carrierprotein- + 12-methyl-tridecanoyl-ACP <=> CO2 + ACP + 14-methyl-3-oxo-pentadecanoyl-ACP
  rxn05460: hexadecanoyl-acp + Malonyl-acyl-carrierprotein- <=> CO2 + ACP + 3-Oxooctodecanoyl-ACP
Malonyl CoA-acyl carrier protein transacylase (EC 2.3.1.39)
  rxn05358: 2-Methylbutyryl-CoA + ACP <=> CoA + H+ + 2-methylbutyryl-ACP
  rxn05383: Isovaleryl-CoA + ACP <=> CoA + H+ + isovaleryl-ACP
  rxn05408: Isobutyryl-CoA + ACP <=> CoA + H+ + isobutyryl-ACP
  rxn05451: CoA + 2 H+ + 12-methyl-tetra-decanoyl-ACP <=> fa4coa + ACP
  rxn05452: CoA + 2 H+ + 14-methyl-hexa-decanoyl-ACP <=> fa12coa + ACP
  rxn05453: CoA + 2 H+ + 13-methyl-tetra-decanoyl-ACP <=> fa3coa + ACP
  rxn05454: CoA + 2 H+ + 15-methyl-hexa-decanoyl-ACP <=> fa11coa + ACP
  rxn05455: CoA + 2 H+ + 12-methyl-tridecanoyl-ACP <=> fa1coa + ACP
  rxn05456: CoA + 2 H+ + 14-methyl-pentadecanoyl-ACP <=> fa6coa + ACP
  rxn05457: CoA + Myristoyl-ACP <=> Myristoyl-CoA + ACP
  rxn05458: CoA + H+ + hexadecanoyl-acp <=> Palmitoyl-CoA + ACP
  rxn05459: CoA + H+ + Octodecanoyl-ACP <=> strcoa + ACP
  rxn05465: H+ + Malonyl-CoA + ACP <=> CoA + Malonyl-acyl-carrierprotein-
1-acyl-sn-glycerol-3-phosphate acyltransferase (EC 2.3.1.51)
  rxn08083: H+ + Dodecanoyl-ACP + 1-dodecanoyl-sn-glycerol 3-phosphate <=> ACP + 1,2-didodecanoyl-sn-glycerol 3-phosphate
  rxn08084: H+ + Myristoyl-ACP + 1-tetradecanoyl-sn-glycerol 3-phosphate <=> ACP + 1,2-ditetradecanoyl-sn-glycerol 3-phosphate
  rxn08085: H+ + Tetradecenoyl-ACP + 1-tetradec-7-enoyl-sn-glycerol 3-phosphate <=> ACP + 1,2-ditetradec-7-enoyl-sn-glycerol 3-phosphate
  rxn08086: H+ + Palmitoyl-ACP + 1-hexadecanoyl-sn-glycerol 3-phosphate <=> ACP + 1,2-dihexadecanoyl-sn-glycerol 3-phosphate
  rxn08087: H+ + Hexadecenoyl-ACP + 1-hexadec-9-enoyl-sn-glycerol 3-phosphate <=> ACP + 1,2-dihexadec-9-enoyl-sn-glycerol 3-phosphate
  rxn08088: 2 H+ + Octadecanoyl-ACP + 1-octadecanoyl-sn-glycerol 3-phosphate <=> ACP + 1,2-dioctadecanoyl-sn-glycerol 3-phosphate
  rxn08089: H+ + Octadecenoyl-ACP + 1-octadec-11-enoyl-sn-glycerol 3-phosphate <=> ACP + 1,2-dioctadec-11-enoyl-sn-glycerol 3-phosphate
  rxn10211: Palmitoyl-CoA + 1-hexadecanoyl-sn-glycerol 3-phosphate <=> CoA + 1,2-dihexadecanoyl-sn-glycerol 3-phosphate
  rxn10212: H+ + Myristoyl-CoA + 1-tetradecanoyl-sn-glycerol 3-phosphate <=> CoA + 1,2-ditetradecanoyl-sn-glycerol 3-phosphate
  rxn10213: H+ + strcoa + 1-octadecanoyl-sn-glycerol 3-phosphate <=> CoA + 1,2-dioctadecanoyl-sn-glycerol 3-phosphate
  rxn10214: fa11coa + 1-isoheptadecanoyl-sn-glycerol 3-phosphate <=> CoA + H+ + 1,2-diisoheptadecanoyl-sn-glycerol 3-phosphate
  rxn10215: fa12coa + 1-anteisoheptadecanoyl-sn-glycerol 3-phosphate <=> CoA + H+ + 1,2-dianteisoheptadecanoyl-sn-glycerol 3-phosphate
  rxn10216: fa1coa + 1-isotetradecanoyl-sn-glycerol 3-phosphate <=> CoA + H+ + 1,2-diisotetradecanoyl-sn-glycerol 3-phosphate
  rxn10217: fa3coa + 1-isopentadecanoyl-sn-glycerol 3-phosphate <=> CoA + H+ + 1,2-diisopentadecanoyl-sn-glycerol 3-phosphate
  rxn10218: fa4coa + 1-anteisopentadecanoyl-sn-glycerol 3-phosphate <=> CoA + H+ + 1,2-dianteisopentadecanoyl-sn-glycerol 3-phosphate
  rxn10219: fa6coa + 1-isohexadecanoyl-sn-glycerol 3-phosphate <=> CoA + H+ + 1,2-diisohexadecanoyl-sn-glycerol 3-phosphate
Phosphatidate cytidylyltransferase (EC 2.7.7.41)
  rxn08306: CTP + 1,2-didodecanoyl-sn-glycerol 3-phosphate <=> PPi + CDP-1,2-didodecanoylglycerol
  rxn08307: CTP + 1,2-ditetradecanoyl-sn-glycerol 3-phosphate <=> PPi + CDP-1,2-ditetradecanoylglycerol
  rxn08308: CTP + 1,2-ditetradec-7-enoyl-sn-glycerol 3-phosphate <=> PPi + CDP-1,2-ditetradec-7-enoylglycerol
  rxn08309: CTP + 1,2-dihexadecanoyl-sn-glycerol 3-phosphate <=> PPi + CDP-1,2-dihexadecanoylglycerol
  rxn08310: CTP + 1,2-dihexadec-9-enoyl-sn-glycerol 3-phosphate <=> PPi + CDP-1,2-dihexadec-9-enoylglycerol
  rxn08311: CTP + 1,2-dioctadecanoyl-sn-glycerol 3-phosphate <=> PPi + CDP-1,2-dioctadecanoylglycerol
  rxn08312: CTP + 1,2-dioctadec-11-enoyl-sn-glycerol 3-phosphate <=> PPi + CDP-1,2-dioctadec-11-enoylglycerol
  rxn10220: CTP + 1,2-diisoheptadecanoyl-sn-glycerol 3-phosphate <=> PPi + CDP-1,2-diisoheptadecanoylglycerol
  rxn10221: CTP + 1,2-dianteisoheptadecanoyl-sn-glycerol 3-phosphate <=> PPi + CDP-1,2-dianteisoheptadecanoylglycerol
  rxn10222: CTP + 1,2-diisotetradecanoyl-sn-glycerol 3-phosphate <=> PPi + CDP-1,2-diisotetradecanoylglycerol
  rxn10223: CTP + 1,2-diisopentadecanoyl-sn-glycerol 3-phosphate <=> PPi + CDP-1,2-diisopentadecanoylglycerol
  rxn10224: CTP + 1,2-dianteisopentadecanoyl-sn-glycerol 3-phosphate <=> PPi + CDP-1,2-dianteisopentadecanoylglycerol
  rxn10225: CTP + 1,2-diisohexadecanoyl-sn-glycerol 3-phosphate <=> PPi + CDP-1,2-diisohexadecanoylglycerol
CDP-diacylglycerol--glycerol-3-phosphate 3-phosphatidyltransferase (EC 2.7.8.5)
  rxn09108: Glycerol-3-phosphate + CDP-1,2-didodecanoylglycerol <=> CMP + Phosphatidylglycerophosphate didodecanoyl
  rxn09109: Glycerol-3-phosphate + CDP-1,2-ditetradecanoylglycerol <=> CMP + Phosphatidylglycerophosphate ditetradecanoyl
  rxn09110: Glycerol-3-phosphate + CDP-1,2-ditetradec-7-enoylglycerol <=> CMP + Phosphatidylglycerophosphate ditetradec-7-enoyl
  rxn09111: Glycerol-3-phosphate + CDP-1,2-dihexadecanoylglycerol <=> CMP + Phosphatidylglycerophosphate dihexadecanoyl
  rxn09112: Glycerol-3-phosphate + CDP-1,2-dihexadec-9-enoylglycerol <=> CMP + Phosphatidylglycerophosphate dihexadec-9-enoyl
  rxn09113: Glycerol-3-phosphate + CDP-1,2-dioctadecanoylglycerol <=> CMP + Phosphatidylglycerophosphate dioctadecanoyl
  rxn09114: Glycerol-3-phosphate + CDP-1,2-dioctadec-11-enoylglycerol <=> CMP + Phosphatidylglycerophosphate dioctadec-11-enoyl
  rxn10259: Glycerol-3-phosphate + CDP-1,2-diisoheptadecanoylglycerol <=> CMP + Diisoheptadecanoylphosphatidylglycerophosphate
  rxn10260: Glycerol-3-phosphate + CDP-1,2-dianteisoheptadecanoylglycerol <=> CMP + Dianteisoheptadecanoylphosphatidylglycerophosphate
  rxn10261: Glycerol-3-phosphate + CDP-1,2-diisotetradecanoylglycerol <=> CMP + Diisotetradecanoylphosphatidylglycerophosphate
  rxn10262: Glycerol-3-phosphate + CDP-1,2-diisopentadecanoylglycerol <=> CMP + Diisopentadecanoylphosphatidylglycerophosphate
  rxn10263: Glycerol-3-phosphate + CDP-1,2-dianteisopentadecanoylglycerol <=> CMP + Dianteisopentadecanoylphosphatidylglycerophosphate
  rxn10264: Glycerol-3-phosphate + CDP-1,2-diisohexadecanoylglycerol <=> CMP + Diisohexadecanoylphosphatidylglycerophosphate
Holo-[acyl-carrier protein] synthase (EC 2.7.8.7)
  rxn06023: CoA + apo-ACP <=> Adenosine 3-5-bisphosphate + ACP
Glutamyl-tRNA synthetase (EC 6.1.1.17)
  rxn06937: ATP + L-Glutamate + tRNA-Glu <=> PPi + AMP + H+ + L-Glutamyl-tRNA-Glu
  rxn13782: (nothing) <=> Protein biosynthesis
S-adenosylmethionine synthetase (EC 2.5.1.6)
  rxn00126: H2O + ATP + L-Methionine => Phosphate + PPi + S-Adenosyl-L-methionine
2-C-methyl-D-erythritol 4-phosphate cytidylyltransferase (EC 2.7.7.60)
  rxn03907: CTP + H+ + 2-C-methyl-D-erythritol4-phosphate <=> PPi + 4--cytidine5-diphospho-2-C-methyl-D-erythritol
Alanyl-tRNA synthetase (EC 6.1.1.7)
  rxn13782: (nothing) <=> Protein biosynthesis
Arginyl-tRNA synthetase (EC 6.1.1.19)
  rxn13782: (nothing) <=> Protein biosynthesis
Asparaginyl-tRNA synthetase (EC 6.1.1.22)
  rxn13782: (nothing) <=> Protein biosynthesis
Aspartyl-tRNA synthetase (EC 6.1.1.12)
  rxn13782: (nothing) <=> Protein biosynthesis
Cysteinyl-tRNA synthetase (EC 6.1.1.16)
  rxn13782: (nothing) <=> Protein biosynthesis
Glycyl-tRNA synthetase alpha chain (EC 6.1.1.14)
  rxn13782: (nothing) <=> Protein biosynthesis
Glycyl-tRNA synthetase beta chain (EC 6.1.1.14)
  rxn13782: (nothing) <=> Protein biosynthesis
Histidyl-tRNA synthetase (EC 6.1.1.21)
  rxn13782: (nothing) <=> Protein biosynthesis
Isoleucyl-tRNA synthetase (EC 6.1.1.5)
  rxn13782: (nothing) <=> Protein biosynthesis
LSU ribosomal protein L10p (P0)
  rxn13782: (nothing) <=> Protein biosynthesis
LSU ribosomal protein L13p (L13Ae)
  rxn13782: (nothing) <=> Protein biosynthesis
LSU ribosomal protein L14p (L23e)
  rxn13782: (nothing) <=> Protein biosynthesis
LSU ribosomal protein L15p (L27Ae)
  rxn13782: (nothing) <=> Protein biosynthesis
LSU ribosomal protein L16p (L10e)
  rxn13782: (nothing) <=> Protein biosynthesis
LSU ribosomal protein L17p
  rxn13782: (nothing) <=> Protein biosynthesis
LSU ribosomal protein L18p (L5e)
  rxn13782: (nothing) <=> Protein biosynthesis
LSU ribosomal protein L19p
  rxn13782: (nothing) <=> Protein biosynthesis
LSU ribosomal protein L1p (L10Ae)
  rxn13782: (nothing) <=> Protein biosynthesis
LSU ribosomal protein L20p
  rxn13782: (nothing) <=> Protein biosynthesis
LSU ribosomal protein L21p
  rxn13782: (nothing) <=> Protein biosynthesis
LSU ribosomal protein L22p (L17e)
  rxn13782: (nothing) <=> Protein biosynthesis
LSU ribosomal protein L23p (L23Ae)
  rxn13782: (nothing) <=> Protein biosynthesis
LSU ribosomal protein L24p (L26e)
  rxn13782: (nothing) <=> Protein biosynthesis
LSU ribosomal protein L27p
  rxn13782: (nothing) <=> Protein biosynthesis
LSU ribosomal protein L28p
  rxn13782: (nothing) <=> Protein biosynthesis
LSU ribosomal protein L29p (L35e)
  rxn13782: (nothing) <=> Protein biosynthesis
LSU ribosomal protein L2p (L8e)
  rxn13782: (nothing) <=> Protein biosynthesis
LSU ribosomal protein L30p (L7e)
  rxn13782: (nothing) <=> Protein biosynthesis
LSU ribosomal protein L31p
  rxn13782: (nothing) <=> Protein biosynthesis
LSU ribosomal protein L32p
  rxn13782: (nothing) <=> Protein biosynthesis
LSU ribosomal protein L33p
  rxn13782: (nothing) <=> Protein biosynthesis
LSU ribosomal protein L34p
  rxn13782: (nothing) <=> Protein biosynthesis
LSU ribosomal protein L35p
  rxn13782: (nothing) <=> Protein biosynthesis
LSU ribosomal protein L36p
  rxn13782: (nothing) <=> Protein biosynthesis
LSU ribosomal protein L3p (L3e)
  rxn13782: (nothing) <=> Protein biosynthesis
LSU ribosomal protein L4p (L1e)
  rxn13782: (nothing) <=> Protein biosynthesis
LSU ribosomal protein L5p (L11e)
  rxn13782: (nothing) <=> Protein biosynthesis
LSU ribosomal protein L6p (L9e)
  rxn13782: (nothing) <=> Protein biosynthesis
LSU ribosomal protein L9p
  rxn13782: (nothing) <=> Protein biosynthesis
Leucyl-tRNA synthetase (EC 6.1.1.4)
  rxn13782: (nothing) <=> Protein biosynthesis
Lysyl-tRNA synthetase (class II) (EC 6.1.1.6)
  rxn13782: (nothing) <=> Protein biosynthesis
Methionyl-tRNA formyltransferase (EC 2.1.2.9)
  rxn13782: (nothing) <=> Protein biosynthesis
Methionyl-tRNA synthetase (EC 6.1.1.10)
  rxn13782: (nothing) <=> Protein biosynthesis
Phenylalanyl-tRNA synthetase alpha chain (EC 6.1.1.20)
  rxn13782: (nothing) <=> Protein biosynthesis
Phenylalanyl-tRNA synthetase beta chain (EC 6.1.1.20)
  rxn13782: (nothing) <=> Protein biosynthesis
Prolyl-tRNA synthetase (EC 6.1.1.15)
  rxn13782: (nothing) <=> Protein biosynthesis
SSU ribosomal protein S10p (S20e)
  rxn13782: (nothing) <=> Protein biosynthesis
SSU ribosomal protein S11p (S14e)
  rxn13782: (nothing) <=> Protein biosynthesis
SSU ribosomal protein S12p (S23e)
  rxn13782: (nothing) <=> Protein biosynthesis
SSU ribosomal protein S13p (S18e)
  rxn13782: (nothing) <=> Protein biosynthesis
SSU ribosomal protein S14p (S29e)
  rxn13782: (nothing) <=> Protein biosynthesis
SSU ribosomal protein S15p (S13e)
  rxn13782: (nothing) <=> Protein biosynthesis
SSU ribosomal protein S16p
  rxn13782: (nothing) <=> Protein biosynthesis
SSU ribosomal protein S17p (S11e)
  rxn13782: (nothing) <=> Protein biosynthesis
SSU ribosomal protein S18p
  rxn13782: (nothing) <=> Protein biosynthesis
SSU ribosomal protein S19p (S15e)
  rxn13782: (nothing) <=> Protein biosynthesis
SSU ribosomal protein S20p
  rxn13782: (nothing) <=> Protein biosynthesis
SSU ribosomal protein S21p
  rxn13782: (nothing) <=> Protein biosynthesis
SSU ribosomal protein S2p (SAe)
  rxn13782: (nothing) <=> Protein biosynthesis
SSU ribosomal protein S3p (S3e)
  rxn13782: (nothing) <=> Protein biosynthesis
SSU ribosomal protein S4p (S9e)
  rxn13782: (nothing) <=> Protein biosynthesis
SSU ribosomal protein S5p (S2e)
  rxn13782: (nothing) <=> Protein biosynthesis
SSU ribosomal protein S6p
  rxn13782: (nothing) <=> Protein biosynthesis
SSU ribosomal protein S7p (S5e)
  rxn13782: (nothing) <=> Protein biosynthesis
SSU ribosomal protein S8p (S15Ae)
  rxn13782: (nothing) <=> Protein biosynthesis
SSU ribosomal protein S9p (S16e)
  rxn13782: (nothing) <=> Protein biosynthesis
Seryl-tRNA synthetase (EC 6.1.1.11)
  rxn13782: (nothing) <=> Protein biosynthesis
Tryptophanyl-tRNA synthetase (EC 6.1.1.2)
  rxn13782: (nothing) <=> Protein biosynthesis
Tyrosyl-tRNA synthetase (EC 6.1.1.1)
  rxn13782: (nothing) <=> Protein biosynthesis
Valyl-tRNA synthetase (EC 6.1.1.9)
  rxn13782: (nothing) <=> Protein biosynthesis
tRNA(Ile)-lysidine synthetase
  rxn13782: (nothing) <=> Protein biosynthesis
Chromosomal replication initiator protein DnaA
  rxn13783: (nothing) <=> DNA replication
Chromosome partition protein smc
  rxn13783: (nothing) <=> DNA replication
DNA gyrase subunit A (EC 5.99.1.3)
  rxn13783: (nothing) <=> DNA replication
DNA gyrase subunit B (EC 5.99.1.3)
  rxn13783: (nothing) <=> DNA replication
DNA ligase (EC 6.5.1.2)
  rxn13783: (nothing) <=> DNA replication
DNA polymerase III alpha subunit (EC 2.7.7.7)
  rxn13783: (nothing) <=> DNA replication
DNA polymerase III beta subunit (EC 2.7.7.7)
  rxn13783: (nothing) <=> DNA replication
DNA polymerase III delta prime subunit (EC 2.7.7.7)
  rxn13783: (nothing) <=> DNA replication
DNA polymerase III delta subunit (EC 2.7.7.7)
  rxn13783: (nothing) <=> DNA replication
DNA polymerase III subunits gamma and tau (EC 2.7.7.7)
  rxn13783: (nothing) <=> DNA replication
DNA primase (EC 2.7.7.-)
  rxn13783: (nothing) <=> DNA replication
DNA topoisomerase I (EC 5.99.1.2)
  rxn13783: (nothing) <=> DNA replication
Helicase loader DnaI
  rxn13783: (nothing) <=> DNA replication
Replicative DNA helicase (EC 3.6.1.-) [SA14-24]
  rxn13783: (nothing) <=> DNA replication
Segregation and condensation protein B
  rxn13783: (nothing) <=> DNA replication
Single-stranded DNA-binding protein
  rxn13783: (nothing) <=> DNA replication
Topoisomerase IV subunit A (EC 5.99.1.-)
  rxn13783: (nothing) <=> DNA replication
Topoisomerase IV subunit B (EC 5.99.1.-)
  rxn13783: (nothing) <=> DNA replication
DNA-directed RNA polymerase alpha subunit (EC 2.7.7.6)
  rxn13784: (nothing) <=> RNA transcription
DNA-directed RNA polymerase beta subunit (EC 2.7.7.6)
  rxn13784: (nothing) <=> RNA transcription
DNA-directed RNA polymerase beta' subunit (EC 2.7.7.6)
  rxn13784: (nothing) <=> RNA transcription
RNA polymerase sigma factor RpoD
  rxn13784: (nothing) <=> RNA transcription
Ribonuclease III (EC 3.1.26.3)
  rxn13784: (nothing) <=> RNA transcription
Ribonuclease P protein component (EC 3.1.26.5)
  rxn13784: (nothing) <=> RNA transcription
Transcription termination protein NusA
  rxn13784: (nothing) <=> RNA transcription
tRNA (5-methylaminomethyl-2-thiouridylate)-methyltransferase (EC 2.1.1.61)
  rxn13784: (nothing) <=> RNA transcription
Na(+) H(+) antiporter subunit A (TC 2.A.63.1.2)
  rxn05209: H+ [inside] + Na+ [outside] <=> H+ [outside] + Na+ [inside]
Na(+) H(+) antiporter subunit B (TC 2.A.63.1.2)
  rxn05209: H+ [inside] + Na+ [outside] <=> H+ [outside] + Na+ [inside]
Na(+) H(+) antiporter subunit C (TC 2.A.63.1.2)
  rxn05209: H+ [inside] + Na+ [outside] <=> H+ [outside] + Na+ [inside]
Na(+) H(+) antiporter subunit D (TC 2.A.63.1.2)
  rxn05209: H+ [inside] + Na+ [outside] <=> H+ [outside] + Na+ [inside]
Na(+) H(+) antiporter subunit F (TC 2.A.63.1.2)
  rxn05209: H+ [inside] + Na+ [outside] <=> H+ [outside] + Na+ [inside]
Biotin carboxyl carrier protein of acetyl-CoA carboxylase
  rxn06672: ATP + H2CO3 + Holo-[carboxylase] <=> ADP + Phosphate + H+ + Carboxybiotin-carboxyl-carrier protein
Biotin carboxylase of acetyl-CoA carboxylase (EC 6.3.4.14)
  rxn06672: ATP + H2CO3 + Holo-[carboxylase] <=> ADP + Phosphate + H+ + Carboxybiotin-carboxyl-carrier protein
Acetyl-coenzyme A carboxyl transferase alpha chain (EC 6.4.1.2)
  rxn06673: Acetyl-CoA + Carboxybiotin-carboxyl-carrier protein <=> Malonyl-CoA + Holo-[carboxylase]
Acetyl-coenzyme A carboxyl transferase beta chain (EC 6.4.1.2)
  rxn06673: Acetyl-CoA + Carboxybiotin-carboxyl-carrier protein <=> Malonyl-CoA + Holo-[carboxylase]

Class: Experimental Subsystems